Glycine, serine and threonine metabolism (pathway)

ModelSEED model template for core metabolism, version 6. Each reaction is followed by the functional roles that bring it into a model.

2-Phospho-D-glycerate <=> 3-Phosphoglycerate (rxn01106; conditional)
  requires: Phosphoglycerate mutase (EC 5.4.2.1) OR 2,3-bisphosphoglycerate-independent phosphoglycerate mutase (EC 5.4.2.1) OR 2,3-bisphosphoglycerate-independent phosphoglycerate mutase, archaeal type (EC 5.4.2.1) OR Phosphoglycerate mutase (EC 5.4.2.11) OR Phosphoglycerate mutase (2,3-diphosphoglycerate-independent), archaeal type (EC 5.4.2.12) OR 2,3-bisphosphoglycerate-independent phosphoglycerate mutase (EC 5.4.2.12)
NAD + Dihydrolipolprotein <=> NADH + H+ + Lipoylprotein (rxn06493; conditional)
  requires: Dihydrolipoamide dehydrogenase (EC 1.8.1.4)